# Pulmonary surfactant-associated protein D (gene SFTPD, UniProt P35246, BMDBP02052)

Organism: Bos taurus
Type: enzyme
General function: Carbohydrate transport and metabolism
Specific function: Contributes to the lung's defense against inhaled microorganisms, organic antigens and toxins. Interacts with compounds such as bacterial lipopolysaccharides, oligosaccharides and fatty acids and modulates leukocyte action in immune response. May participate in the extracellular reorganization or turnover of pulmonary surfactant. Binds strongly maltose residues and to a lesser extent other alpha-glucosyl moieties.

## Associated metabolites
D-Maltose; Sucrose